Ligand: C3A
Organism: Mus musculus

Receptors in cell-cell communication lists:
- C3ar1 (C3a anaphylatoxin chemotactic receptor): listed by Yuzwa 2016